NADH dehydrogenase (ubiquinone) 1 alpha subcomplex subunit 12
KEGG ortholog K11352
Symbol: NDUFA12

## Pathways
Oxidative phosphorylation (map00190)
Metabolic pathways (map01100)
Thermogenesis (map04714)
Retrograde endocannabinoid signaling (map04723)
Non-alcoholic fatty liver disease (map04932)
Alzheimer disease (map05010)
Parkinson disease (map05012)
Amyotrophic lateral sclerosis (map05014)
Huntington disease (map05016)
Prion disease (map05020)
Pathways of neurodegeneration - multiple diseases (map05022)
Chemical carcinogenesis - reactive oxygen species (map05208)
Diabetic cardiomyopathy (map05415)

## Modules
NADH dehydrogenase (ubiquinone) 1 alpha subcomplex (M00146)

## Diseases
Mitochondrial complex I deficiency (H00473)

## Genes in model organisms
Homo sapiens (human): NDUFA12
Mus musculus (house mouse): Ndufa12
Drosophila melanogaster (fruit fly): ND-B17.2
Arabidopsis thaliana (thale cress): AT3G03100
Rattus norvegicus (rat): Ndufa12
Danio rerio (zebrafish): ndufa12
Oryza sativa japonica (Japanese rice): 4349513

## Cross-references
TC: 3.D.1.6

## References
Skehel JM et al. NADH:ubiquinone oxidoreductase from bovine heart mitochondria: sequence of a novel 17.2-kDa subunit. FEBS Lett 438:301-5 (1998) PMID:9827566
